mitochondrial import inner membrane translocase subunit TIM22
KEGG ortholog K17790
Symbol: TIM22

[Diseases]
- Combined oxidative phosphorylation deficiency (H00891)

[Functional classification]
- KEGG Orthology (KO) > Brite Hierarchies > Protein families: genetic information processing > Mitochondrial biogenesis
- KEGG Orthology (KO) > Brite Hierarchies > Protein families: signaling and cellular processes > Transporters
- Mitochondrial biogenesis > Mitochondrial protein import machinery > Inner mambrane > TIM22 complex
- Transporters > Other transporters > Primary active transporters

[Genes in model organisms]
- Homo sapiens (human): TIMM22
- Mus musculus (house mouse): Timm22
- Drosophila melanogaster (fruit fly): CG31229
- Caenorhabditis elegans (nematode): C47G2.3
- Saccharomyces cerevisiae (budding yeast): TIM22
- Arabidopsis thaliana (thale cress): AT1G18320, MEE67
- Rattus norvegicus (rat): Timm22
- Danio rerio (zebrafish): timm22
- Schizosaccharomyces pombe (fission yeast): tim22
- Oryza sativa japonica (Japanese rice): 4332537

[Cross-references]
- COG: COG5596
- GO: 00008320 0030943
- TC: 3.A.8.1

[References]
- Muhlenbein N et al. Organization and function of the small Tim complexes acting along the import pathway of metabolite carriers into mammalian mitochondria. J Biol Chem 279:13540-6 (2004) doi:10.1074/jbc.M312485200
- Kerscher O et al. Tim18p is a new component of the Tim54p-Tim22p translocon in the mitochondrial inner membrane. Mol Biol Cell 11:103-16 (2000) doi:10.1091/mbc.11.1.103
- Kovermann P et al. Tim22, the essential core of the mitochondrial protein insertion complex, forms a voltage-activated and signal-gated channel. Mol Cell 9:363-73 (2002) doi:10.1016/S1097-2765(02)00446-X
